Schematic model of Dg function in epidermal ectoderm differentiation
Dystroglycan is involved in skin morphogenesis downstream of the Notch signaling pathway. Cathy Sirour, et al. Mol Biol Cell. 2011 Aug 15;22(16):2957-2969. PMC3154890, F8

Schematic model of Dg function in epidermal ectoderm differentiation. The data established that the Notch signaling pathway activates X-dg transcription in inner cell precursors of the epidermal ectoderm. As a result, the inner cell precursors set up the laminin in the ECM, allowing the access of ligands to their receptors. This activates a cascade of events that promotes the intercalation of the precursors of ciliated cells and the expression of P63, which are required for epidermal differentiation.

Candidate Homo sapiens genes, from OCR of the figure and alias matching: NOTCH2, NOTCH1, DLK1, NOTCH4, NOTCH3
